pkd2 (ZFIN:ZDB-GENE-040827-4)
GO-CAM causal activity model. Organism: Danio rerio.

Annotated activities:
- pkd2 acts causally upstream of or within kidney development [mutant phenotype: PMID 24235270]
- pkd2 acts causally upstream of or within determination of heart left/right asymmetry [mutant phenotype: PMID 25660539]
- pkd2 acts causally upstream of or within embryonic heart tube morphogenesis [mutant phenotype: PMID 9334285]
- pkd2 acts causally upstream of or within pronephros development [genetic interaction: PMID 19801576]
- pkd2 acts causally upstream of or within cellular response to oscillatory fluid shear stress [mutant phenotype: PMID 25959969]
- pkd2 acts causally upstream of or within ventriculo bulbo valve development [mutant phenotype: PMID 31524599]
- pkd2 acts causally upstream of or within Kupffer's vesicle development [genetic interaction: PMID 26432887]
- pkd2 acts causally upstream of or within protein-containing complex assembly [physical interaction: PMID 31183407]
- pkd2 acts causally upstream of or within pronephros morphogenesis [mutant phenotype: PMID 20168298]
- pkd2 acts causally upstream of or within proximal convoluted tubule development [mutant phenotype: PMID 19127979]
- pkd2 acts causally upstream of or within determination of left/right symmetry [mutant phenotype: PMID 17360770]
- pkd2 acts causally upstream of or within regulation of cardiac muscle contraction by calcium ion signaling [mutant phenotype: PMID 23376035]
- pkd2 acts causally upstream of or within lymphangiogenesis [mutant phenotype: PMID 24767999]
- pkd2 acts causally upstream of or within atrioventricular valve development [mutant phenotype: PMID 25959969]
- pkd2 acts causally upstream of or within heart jogging [mutant phenotype: PMID 9334285]
- pkd2 acts causally upstream of or within heart looping [mutant phenotype: PMID 18417723]
- pkd2 acts causally upstream of or within regulation of collagen biosynthetic process [mutant phenotype: PMID 20335443]
- pkd2 acts causally upstream of or within dorsal/ventral pattern formation [mutant phenotype: PMID 19488022]
Other statements:
- pkd2 (located in basolateral plasma membrane) [direct assay: PMID 18417723]
- pkd2 (located in cilium) [direct assay: PMID 18701462]
- pkd2 (located in endoplasmic reticulum) [sequence similarity: PMID 19801576]
- pkd2 (located in lateral plasma membrane) [sequence similarity: PMID 16551655]